Receptor: Slc7a1
Organism: Mus musculus
Protein name: High affinity cationic amino acid transporter 1

Ligands in cell-cell communication lists:
L-Arginine: listed by MEBOCOST; metabolite transporter; PMID 33209975, 17325243, 33639836, 23831616, 22144986, 19067360
L-Lysine: listed by MEBOCOST; metabolite transporter
Ornithine: listed by MEBOCOST; metabolite transporter